Pathway figure: Role of VEGF signaling in OSCC
Paper: Vascular Endothelial Growth Factor: A Translational View in Oral Non-Communicable Diseases. Sven Niklander, et al. Biomolecules. 2021 Jan;11(1):85. PMC7826734, Figure 1
Automatic matches of the figure's words to Homo sapiens gene names (unchecked): CCL4, EGF, STAT3

Caption: Role of VEGF signaling in OSCC. VEGF is constitutively expressed in oral squamous cell carcinoma. Its secretion can be the result of the activation of different signaling pathways, which includes: (1) the production of hypoxia inducible and HIF-2α by low oxygen levels, (2) the activation of Stat3 by CCL4 (which is constitutively expressed in OSCC) and (3) the activation of COX2 by different inflammatory molecules (commonly overexpressed in OSCC) which activate the NF-kB pathway. The activation of these pathways leads to the transcription of all four variants of VEGF (A–D), which through the activation of VEGF-R1, VEGF-R2 and VEGF-3 on blood and lymphatic endothelial cells, induces angio- and lymphogenesis. Created with BioRender.com.
